EC 4.3.1.30: dTDP-4-amino-4,6-dideoxy-D-glucose ammonia-lyase (BRENDA)
Reaction: dTDP-4-amino-4,6-dideoxy-alpha-D-glucopyranose + S-adenosyl-L-methionine + reduced acceptor = dTDP-3-dehydro-4,6-dideoxy-alpha-D-glucopyranose + NH3 + L-methionine + 5'-deoxyadenosine + acceptor
Class: Lyases > Carbon-nitrogen lyases > Ammonia-lyases
Synonyms: DesII
BRENDA pathways: dTDPLrhamnose biosynthesis; macrolide antibiotic biosynthesis
KEGG pathways: Biosynthesis of secondary metabolites; Polyketide sugar unit biosynthesis
MetaCyc pathways: dTDP-D-desosamine biosynthesis

Szu, P.H.; Ruszczycky, M.W.; Choi, S.H.; Yan, F.; Liu, H.W. Characterization and mechanistic studies of DesII: a radical S-adenosyl-L-methionine enzyme involved in the biosynthesis of TDP-D-desosamine (2009), J. Am. Chem. Soc., 131, 14030-14042.
Organisms: Streptomyces venezuelae
Protein: desII (Q9ZGH1)
Natural substrates and products: dTDP-4-amino-4,6-dideoxy-alpha-D-glucopyranose + S-adenosyl-L-methionine -> dTDP-3-dehydro-4,6-dideoxy-alpha-D-glucopyranose + NH3 + L-methionine + 5'-deoxyadenosine (the enzyme is involved in biosynthesis of TDP-D-desosamine)
Substrates and products: dTDP-4-amino-4,6-dideoxy-alpha-D-glucopyranose + S-adenosyl-L-methionine -> dTDP-3-dehydro-4,6-dideoxy-alpha-D-glucopyranose + NH3 + L-methionine + 5'-deoxyadenosine (studies of deuterium incorporation into S-adenosyl-L-methionine using TDP-[3-2H]-4-amino-4,6-dideoxy-D-glucose as the substrate provides strong evidence for direct hydrogen atom transfer to a 5'-deoxyadenosyl radical in the catalytic cycle. The fact that hydrogen atom abstraction occurs at C3 also sheds light on the mechanism of this intriguing deamination reaction. Generation of a 5'-deoxyadenosyl radical is expected to be the first part of the reaction facilitated by the reduced [4Fe-4S]1+ cluster); anaerobic incubation of dTDP-3-keto-6-deoxy-D-glucose (i.e. dTDP-D-quinovose) or dTDP-3-amino-3,6-dideoxy-D-glucose with S-adenosyl-L-methionine and the reconstituted and reduced DesII leads to the formation of dTDP-3-dehydro-6-deoxy-D-glucose. No turnover of dTDP-D-fucose, which contains an axial hydroxyl group at C4, is observed
Cofactors: 4Fe-4S-center ([4Fe-4S]1+ is the catalytically active form of all radical S-adenosyl-L-methionine-dependent enzymes. Dependence on a [4Fe-4S] cluster and S-adenosyl-L-methionine for DesII activity); in the experiment, the [4Fe-4S]2+ of DesII is reduced to [4Fe-4S]1+ by stepwise electron transfer from NADPH through flavodoxin and flavodoxin reductase. Accordingly, a system consisting of flavodoxin/flavodoxin reductase-NADPH or its equivalent from the cellular pool may serve as the in vivo reducing system for the DesII-catalyzed reaction; S-adenosyl-L-methionine (a radical S-adenosyl-L-methionine-dependent enzyme. Dependence on a [4Fe-4S] cluster and S-adenosyl-L-methionine for DesII activity)
KM: 0.05 mM for dTDP-4-amino-4,6-dideoxy-alpha-D-glucopyranose (pH 8, 25°C, in presence of 0.1 mM S-adenosyl-L-methionine)
kcat: 0.017 s-1 for dTDP-4-amino-4,6-dideoxy-alpha-D-glucopyranose (pH 8, 25°C, in presence of 0.1 mM S-adenosyl-L-methionine)
kcat/KM: 0.33 mM-1 s-1 for dTDP-4-amino-4,6-dideoxy-alpha-D-glucopyranose (pH 8, 25°C, in presence of 0.1 mM S-adenosyl-L-methionine)
Subunits: monomer (1 * 54265, His-tag-DesII, His-tag-DesII is a monomer in solution. It is not clear that the observed monomeric state is due to the presence of the His-tag, calculated from sequence)
Molecular weight: 48000 Da (gel filtration); 54265 Da (1 * 54265, His-tag-DesII, His-tag-DesII is a monomer in solution. It is not clear that the observed monomeric state is due to the presence of the His-tag, calculated from sequence)
pH optimum: 8 (assay at)
Temperature optimum: 25 °C (assay at)
Purification: purification of C-terminal His6-tagged DesII from Escherichia coli BL21 Star (DE3)-desII/pET24 cells
Names used: DesII

Ruszczycky, M.W.; Choi, S.H.; Liu, H.W. Stoichiometry of the redox neutral deamination and oxidative dehydrogenation reactions catalyzed by the radical SAM enzyme DesII (2010), J. Am. Chem. Soc., 132, 2359-2369.
Organisms: Streptomyces venezuelae
Natural substrates and products: dTDP-4-amino-4,6-dideoxy-alpha-D-glucopyranose + S-adenosyl-L-methionine -> dTDP-3-dehydro-4,6-dideoxy-alpha-D-glucopyranose + NH3 + L-methionine + 5'-deoxyadenosine (the enzyme is involved in biosynthesis of TDP-D-desosamine)
Substrates and products: dTDP-4-amino-4,6-dideoxy-D-glucopyranose + S-adenosyl-L-methionine -> dTDP-3-dehydro-4,6-dideoxy-alpha-D-glucopyranose + NH3 + L-methionine + 5'-deoxyadenosine
Cofactors: 4Fe-4S-center ([4Fe-4S]1+ is the catalytically active form of all radical S-adenosyl-L-methionine-dependent enzymes. Dependence on a [4Fe-4S] cluster and S-adenosyl-L-methionine for DesII activity); S-adenosyl-L-methionine (a radical S-adenosyl-L-methionine-dependent enzyme. Dependence on a [4Fe-4S] cluster and S-adenosyl-L-methionine for DesII activity. Radical S-adenosyl-L-methionine enzymes are an important class of biological catalysts involved in radical mediated transformations in both primary and secondary metabolic pathways. All of these enzymes contain a [4Fe-4S] cluster in the active-site and are S-adenosyl-L-methionine dependent. The reactions are initiated by a single electron transfer from the reduced [4Fe-4S]1+ cluster to SAM to induce the homolytic cleavage of the C5'-S bond in -adenosyl-L-methionine, which yields a reactive 5'-deoxyadenosyl radical along with L-methionine. The 5'-deoxyadenosyl radical is used to generate a substrate radical intermediate that is subsequently converted to product)
Names used: DesII

Ruszczycky, M.W.; Choi, S.H.; Mansoorabadi, S.O.; Liu, H.W. Mechanistic studies of the radical S-adenosyl-L-methionine enzyme DesII: EPR characterization of a radical intermediate generated during its catalyzed dehydrogenation of TDP-D-quinovose (2011), J. Am. Chem. Soc., 133, 7292-7295.
Organisms: Streptomyces venezuelae
Natural substrates and products: dTDP-4-amino-4,6-dideoxy-alpha-D-glucopyranose + S-adenosyl-L-methionine -> dTDP-3-dehydro-4,6-dideoxy-alpha-D-glucopyranose + NH3 + L-methionine + 5'-deoxyadenosine (the enzyme is involved in biosynthesis of TDP-D-desosamine)
Substrates and products: dTDP-4-amino-4,6-dideoxy-alpha-D-glucopyranose + S-adenosyl-L-methionine -> dTDP-3-dehydro-4,6-dideoxy-alpha-D-glucopyranose + NH3 + L-methionine + 5'-deoxyadenosine; when the enzyme is incubated with TDP-D-quinovose instead of the natural substrate dTDP-4-amino-4,6-dideoxy-D-glucopyranose, analogous elimination of the C4 hydroxyl is not observed - rather, the C3 hydroxyl is oxidized to the corresponding ketone. EPR characterization of a radical intermediate generated during its catalyzed dehydrogenation of TDP-D-Quinovose
Cofactors: 4Fe-4S-center (a radical S-adenosyl-L-methionine-dependent enzyme. Dependence on a [4Fe-4S] cluster and S-adenosyl-L-methionine for DesII activity); S-adenosyl-L-methionine (a radical S-adenosyl-L-methionine-dependent enzyme. Dependence on a [4Fe-4S] cluster and S-adenosyl-L-methionine for DesII activity)
Names used: DesII

Ruszczycky, M.W.; Choi, S.H.; Liu, H.W. EPR-kinetic isotope effect study of the mechanism of radical-mediated dehydrogenation of an alcohol by the radical SAM enzyme DesII (2013), Proc. Natl. Acad. Sci. USA, 110, 2088-2093.
Organisms: Streptomyces venezuelae
Protein: desII (Q9ZGH1)
Reaction and mechanism: dTDP-4-amino-4,6-dideoxy-alpha-D-glucopyranose + S-adenosyl-L-methionine + reduced acceptor = dTDP-3-dehydro-4,6-dideoxy-alpha-D-glucopyranose + NH3 + L-methionine + 5'-deoxyadenosine + acceptor (DesII must be in the correct protonation state to form the initial alpha-hydroxyalkyl radical and that it is subsequently deprotonated either before or concerted with its oxidation)
Substrates and products: TDP-D-quinovose + S-adenosyl-L-methionine -> ?
Inhibitors (-): TDP-D-quinovose (substrate inhibition)
KM: 0.027 mM for S-adenosyl-L-methionine (pH 8.0, temperature not specified in the publication); 0.2 mM for TDP-D-quinovose (pH 8.0, temperature not specified in the publication)
pH optimum: 8 (assay at)
Names used: DesII

Ko, Y.; Ruszczycky, M.W.; Choi, S.H.; Liu, H.W. Mechanistic studies of the radical S-adenosylmethionine enzyme DesII with TDP-D-fucose (2015), Angew. Chem. Int. Ed. Engl., 54, 860-863 .
Organisms: Streptomyces venezuelae
Protein: desII (Q9ZGH1)
Natural substrates and products: dTDP-4-amino-4,6-dideoxy-alpha-D-glucopyranose + S-adenosyl-L-methionine + reduced acceptor -> dTDP-3-dehydro-4,6-dideoxy-alpha-D-glucopyranose + NH3 + L-methionine + 5'-deoxyadenosine + acceptor (key reaction in the biosynthesis of TDP-desosamine, which is an essential component of many macrolide antibiotics)
Substrates and products: dTDP-4-amino-4,6-dideoxy-alpha-D-glucopyranose + S-adenosyl-L-methionine + reduced acceptor -> dTDP-3-dehydro-4,6-dideoxy-alpha-D-glucopyranose + NH3 + L-methionine + 5'-deoxyadenosine + acceptor (the radical S-adenosylmethionine enzyme catalyzes the C4-deamination of TDP-4-amino-4,6-dideoxyglucose through a C3 radical intermediate. If the C4 amino group is replaced with a hydroxy group (to give TDP-quinovose), the hydroxy group at C3 is oxidized to a ketone with no C4-dehydration)
Function: metabolism (key reaction in the biosynthesis of TDP-desosamine, which is an essential component of many macrolide antibiotics)
Names used: DesII

Ko, Y.; Lin, G.M.; Ruszczycky, M.W.; Liu, H.W. Mechanistic Implications of the Deamination of TDP-4-amino-4-deoxy-d-fucose Catalyzed by the Radical SAM Enzyme DesII (2018), Biochemistry, 57, 3130-3133 .
Organisms: Streptomyces venezuelae
Protein: desII (Q9ZGH1)
Natural substrates and products: dTDP-4-amino-4,6-dideoxy-alpha-D-glucopyranose + S-adenosyl-L-methionine + reduced acceptor -> dTDP-3-dehydro-4,6-dideoxy-alpha-D-glucopyranose + NH3 + L-methionine + 5'-deoxyadenosine + acceptor (the enzyme is involved in the biosynthesis of TDP-desosamine)
Substrates and products: dTDP-4-amino-4,6-dideoxy-alpha-D-glucopyranose + S-adenosyl-L-methionine + reduced acceptor -> dTDP-3-dehydro-4,6-dideoxy-alpha-D-glucopyranose + NH3 + L-methionine + 5'-deoxyadenosine + acceptor (a mechanism is proposed involving direct elimination of ammonium concerted with proton transfer to the nucleofuge from the adjacent alpha-hydroxyalkyl radical); TDP-4-amino-4-deoxy-D-fucose + S-adenosyl-L-methionine + reduced acceptor -> ? (TDP-4-amino-4-deoxy-D-fucose undergoes deamination alone with a specific activity that is 3fold reduced with respect to deamination of dTDP-4-amino-4,6-dideoxy-alpha-D-glucopyranose. A mechanism is proposed involving direct elimination of ammonium concerted with proton transfer to the nucleofuge from the adjacent alpha-hydroxyalkyl radical)
kcat: for TDP-4-amino-4-deoxy-D-fucose (the observed kcat for DesII-catalyzed deamination at pH 8.0 was 3.4fold lower compared to that measured for deamination of the natural substrate dTDP-4-amino-4,6-dideoxy-alpha-D-glucopyranose with the same enzyme preparation)
Names used: DesII